Organism: Vibrio fischeri ES114
Source: CollecTF

Repressed targets (1):
- VF_RS11340 (VF_2177), TetR/AcrR family transcriptional regulator: site ATAATAATAATAAAACCC at NC_006840.2:2446480-2446497, Ad-hoc quantitative phenotype observation, Beta-gal reporter assay, PSSM site search, PMID 23315731

Regulon: Fur regulon
Regulator gene: Q5E6P1, ferric iron uptake transcriptional regulator
